Pimelic Acids
organism not stated, Comparative Toxicogenomics Database, MeSH D010867

Pimelic Acids analog results in decreased activity of protein:
- HDAC1, HDAC3 (PMID 20098685)

Effects on cell and tissue processes:
- [glycyllysine analog binds to Pimelic Acids analog] which results in increased endothelial tube morphogenesis, in Human Umbilical Vein Endothelial Cells (PMID 27618287)
- [[[Copper Sulfate co-treated with Hydrogen Peroxide] results in increased lipid oxidation] which results in increased oxidation of 1-palmitoyl-2-docosahexaenoyl-sn-glycero-3-phosphocholine] which results in increased abundance of Pimelic Acids analog (PMID 27618287)
- Pimelic Acids analog results in increased peptidyl-lysine modification (PMID 27618287)
- [Pimelic Acids analog results in increased peptidyl-lysine modification] results in increased abundance of [glycyllysine analog binds to Pimelic Acids analog] (PMID 27618287)
- Pimelic Acids analog results in increased phosphatidylethanolamine metabolic process (PMID 27618287)
- [Pimelic Acids analog results in increased phosphatidylethanolamine metabolic process] results in increased abundance of [1,2-dipalmitoyl-3-phosphatidylethanolamine binds to Pimelic Acids analog] (PMID 27618287)
